SEPT2: innate immunity interactions
Curated in InnateDB. Organism: Homo sapiens.

- SEPT6 physically interacts with SEPT2 (physical interaction). coimmunoprecipitation, epithelial cell, cervical cancer cell line, PMID 17803907; two hybrid, PMID 16189514